# fatty acid-binding protein 4, adipocyte
KEGG ortholog K08753
Symbol: FABP4, aP2

## Pathways
  PPAR signaling pathway (map03320)
  Regulation of lipolysis in adipocytes (map04923)

## Genes in model organisms
  Homo sapiens (human): FABP4
  Mus musculus (house mouse): Fabp4
  Caenorhabditis elegans (nematode): lbp-9
  Rattus norvegicus (rat): Fabp4
  Danio rerio (zebrafish): fabp4b

## References
  Storch J and Thumser AE. Tissue-specific functions in the fatty acid-binding protein family. J Biol Chem 285:32679-83 (2010) doi:10.1074/jbc.R110.135210
  Bernlohr DA et al. Expression of specific mRNAs during adipose differentiation: identification of an mRNA encoding a homologue of myelin P2 protein. Proc Natl Acad Sci U S A 81:5468-72 (1984) PMID:6206497
